MNXR103131: Protoporphyrinogen oxidase (anaerobic, FAD)

Reaction: 3 FADH2 (MNXM1105762) + protoporphyrin IX (MNXM1364476) + 6 H(+) (MNXM1) = 3 FAD (MNXM1364149) + protoporphyrinogen IX (MNXM351)
Mass and charge balanced.

The same reaction in each source database:
- BiGG PPPGO4 (Protoporphyrinogen oxidase (anaerobic, FAD)): 3 Flavin adenine dinucleotide reduced + Protoporphyrin = 3 Flavin adenine dinucleotide oxidized + Protoporphyrinogen IX
